divinyl ether biosynthesis I

Organisms with evidence: Nicotiana tabacum, Solanum tuberosum
Source: PlantCyc 17.0

Reactions in order:
1. α-linolenate + dioxygen => 9(S)-HpOTre (EC 1.13.11.58; RXN-8497)
   enzyme: 9-lipoxygenase [Oryza sativa], encoded by r9-LOX1; evidence: PMID 12452441, 14634153. Note: General Background Lipoxygenases (LOX) are nonheme iron-containing enzymes that catalyze the dioxygenation of fatty acids with a 1,4-pentadiene structure and are ubiquitous among eukaryotes. In plants, LOX enzymes are known to insert oxygen at position C-9 (9-LOX) or position C-13 (13-LOX) (counting from the carboxylate group) of linoleate and α-linolenate, the most abundant fatty acids in plant membrane lipids. In most, if not all, of the plant species studied so far lipoxygenases are encoded by gene families. In several plants, suh as soybeans, there are three major lipoxygenase isoforms, which were named LOX1, LOX2 and LOX3. The oxygen is inserted into one of the carbons that participate in the cis double bonds of the substrate. During the process that bond is moved to a neighboring carbon and changes to a trans configuration. So, for example, linoleate ((9Z,12Z)-octadeca-9,12-dienoate) becomes 9(S)-hydroperoxy-10(E),12(Z)-octadecadienoate via 9-LOX activity, and (9Z,11E)-(13S)-13-hydroperoxyoctadeca-9,11-dienoate via 13-LOX activity. About This Enzyme A cDNA was isolated from rice seeds, which encodes a 9-lipoxygenase (9-LOX). The recombinant protein has equal activity towards linoleic acid and linolenic acid, and the activity is specifically a 9-LOX. Its 13-LOX activity is only 4% of the total LOX activity.
   enzyme: linolenate 9S-lipoxygenase [Solanum tuberosum], encoded by lox1:St:2. Note: A novel potato tuber lipoxygenase (LOX) has been recently characterized. Unlike any other potato LOX, it has dual positional specificity and produces equal molar amounts of 9- and 13-hydroperoxides with linoleate. The 13/9-LOX has a dramatic preference for substrate linoleate over linolenate. Its activity towards linolenate is only 15% of that to linoleate. This 13/9-lipoxygenase represents only a minor isoform in tubers.
   enzyme: linolenate 9S-lipoxygenase [Arabidopsis thaliana], encoded by LOX1 (AT1G55020); evidence: PMID 18949503, 17369372, 7567995. Note: The Arabidopsis genome has six predicted lipoxygenases. In vitro enzyme assay indicated that AtLOX-1 and AtLOX-5 are 9S-lipoxygenases which oxygenated both linoleate and linolenate with similar activities, whereas AtLOX-2, AtLOX-3, AtLOX-4 and AtLOX-6 are 13S-lipoxygenases with preferred activities towards linolenate. Gene expression analysis suggested a role in lateral root development for AtLOX-1 and ATLOX-5. The absence of wound-induced jasmonic acid accumulation in LOX2 antisense plants indicated LOX2 is required for jasmonic acid synthesis.
   enzyme: 9-lipoxygenase [Solanum tuberosum], encoded by LOX1; evidence: PMID 8702864. Note: The potato genome, like many other plant genomes, contains a large gene family of lipoxygenase. They further fall into three distinct classes, each includes a number of genes in the genome. LOX1 is mainly expressed in roots and tuber, preferentially uses linoleic acid as substrate, and has a 9-LOX specific activity. LOX2 and LOX3, are mainly expressed in leaves, preferentially use linolenic acid as substrate, and have 13-LOX specific activities.
   enzyme: linolenate 9S-lipoxygenase [Arabidopsis thaliana], encoded by LOX5 (AT3G22400); located in chloroplast; evidence: PMID 18949503, 17369372, 7567995. Note: The Arabidopsis genome has six predicted lipoxygenases. In vitro enzyme assay indicated that AtLOX-1 and AtLOX-5 are 9S-lipoxygenases which oxygenated both linoleate and linolenate with similar activities, whereas AtLOX-2, AtLOX-3, AtLOX-4 and AtLOX-6 are 13S-lipoxygenases with preferred activities towards linolenate. Gene expression analysis suggested a role in lateral root development for AtLOX-1 and ATLOX-5. The absence of wound-induced jasmonic acid accumulation in LOX2 antisense plants indicated LOX2 is required for jasmonic acid synthesis.
2. 9(S)-HpOTre => colnelenate + H2O (EC 4.2.1.121; RXN-8498)
   enzyme: 9-divinyl ether synthase [Solanum tuberosum], encoded by StDES
3. linoleate + dioxygen => (9S)-HPODE (EC 1.13.11.58; RXN-8495)
   enzyme: 9-lipoxygenase [Oryza sativa], encoded by r9-LOX1; evidence: PMID 12452441, 14634153. Note: General Background Lipoxygenases (LOX) are nonheme iron-containing enzymes that catalyze the dioxygenation of fatty acids with a 1,4-pentadiene structure and are ubiquitous among eukaryotes. In plants, LOX enzymes are known to insert oxygen at position C-9 (9-LOX) or position C-13 (13-LOX) (counting from the carboxylate group) of linoleate and α-linolenate, the most abundant fatty acids in plant membrane lipids. In most, if not all, of the plant species studied so far lipoxygenases are encoded by gene families. In several plants, suh as soybeans, there are three major lipoxygenase isoforms, which were named LOX1, LOX2 and LOX3. The oxygen is inserted into one of the carbons that participate in the cis double bonds of the substrate. During the process that bond is moved to a neighboring carbon and changes to a trans configuration. So, for example, linoleate ((9Z,12Z)-octadeca-9,12-dienoate) becomes 9(S)-hydroperoxy-10(E),12(Z)-octadecadienoate via 9-LOX activity, and (9Z,11E)-(13S)-13-hydroperoxyoctadeca-9,11-dienoate via 13-LOX activity. About This Enzyme A cDNA was isolated from rice seeds, which encodes a 9-lipoxygenase (9-LOX). The recombinant protein has equal activity towards linoleic acid and linolenic acid, and the activity is specifically a 9-LOX. Its 13-LOX activity is only 4% of the total LOX activity.
   enzyme: linoleat 9S-lipoxygenase [Solanum tuberosum], encoded by lox1:St:2. Note: A novel potato tuber lipoxygenase (LOX) has been recently characterized. Unlike any other potato LOX, it has dual positional specificity and produces equal molar amounts of 9- and 13-hydroperoxides with linoleate. The 13/9-LOX has a dramatic preference for substrate linoleate over linolenate. Its activity towards linolenate is only 15% of that to linoleate. This 13/9-lipoxygenase represents only a minor isoform in tubers.
   enzyme: linoleate 9S-lipoxygenase [Arabidopsis thaliana], encoded by LOX1 (AT1G55020); evidence: PMID 18949503, 17369372, 7567995. Note: The Arabidopsis genome has six predicted lipoxygenases. In vitro enzyme assay indicated that AtLOX-1 and AtLOX-5 are 9S-lipoxygenases which oxygenated both linoleate and linolenate with similar activities, whereas AtLOX-2, AtLOX-3, AtLOX-4 and AtLOX-6 are 13S-lipoxygenases with preferred activities towards linolenate. Gene expression analysis suggested a role in lateral root development for AtLOX-1 and ATLOX-5. The absence of wound-induced jasmonic acid accumulation in LOX2 antisense plants indicated LOX2 is required for jasmonic acid synthesis.
   enzyme: 9-lipoxygenase [Solanum tuberosum], encoded by LOX1; evidence: PMID 8702864. Note: The potato genome, like many other plant genomes, contains a large gene family of lipoxygenase. They further fall into three distinct classes, each includes a number of genes in the genome. LOX1 is mainly expressed in roots and tuber, preferentially uses linoleic acid as substrate, and has a 9-LOX specific activity. LOX2 and LOX3, are mainly expressed in leaves, preferentially use linolenic acid as substrate, and have 13-LOX specific activities.
   enzyme: 9S-lipoxygenase [Avena sativa], encoded by LOX2, LOX1. Note: A cDNA was cloned from developing seeds of Avena sativa. The cDNA has an ORF of 2586 basepairs, which encodes a protein with 862 amino acids. This shares more tham 70% identity with rice lipoxygenases and belongs to type I lipoxygenase, as it does not contain chloroplast transit peptide. Type I lipoxygenases introduce a peroxide group at C9 position of linolenic and linoleic acid [PMID 21784965].
   enzyme: linoleate 9S-lipoxygenase [Arabidopsis thaliana], encoded by LOX5 (AT3G22400); located in chloroplast; evidence: PMID 18949503, 17369372, 7567995. Note: The Arabidopsis genome has six predicted lipoxygenases. In vitro enzyme assay indicated that AtLOX-1 and AtLOX-5 are 9S-lipoxygenases which oxygenated both linoleate and linolenate with similar activities, whereas AtLOX-2, AtLOX-3, AtLOX-4 and AtLOX-6 are 13S-lipoxygenases with preferred activities towards linolenate. Gene expression analysis suggested a role in lateral root development for AtLOX-1 and ATLOX-5. The absence of wound-induced jasmonic acid accumulation in LOX2 antisense plants indicated LOX2 is required for jasmonic acid synthesis.
4. (9S)-HPODE => colneleate + H2O (EC 4.2.1.121; RXN-8496)
   enzyme: 9-divinyl ether synthase [Solanum tuberosum], encoded by StDES

Genes (6): r9-LOX1, lox1:St:2, LOX1, LOX5, StDES, LOX2

Identifier: PWY-5406
Pathway class: Divinyl Ether Biosynthesis; Metabolic Clusters
Part of: superpathway of lipoxygenase
Expected taxonomic range: Viridiplantae
References: PMID 11060314, 17085514, 11696374

Summary:
Colneleic acid and colnelenic acid are divinyl ethers derived from linoleic acid and linolenic acid by the concerted activities of 9-lipoxygenase (9-LOX) and 9-divinyl ether synthase (9-DES). The divinyl ethers act in vitro as antimicrobials. 9-DES activity has only been reported in a few solanaceae species including tomato, potato and tobacco. The potato and tobacco 9-LOX and 9-DES gene expressions are strongly induced by oomycete pathogens (reviewed in[PMID 17085514]).
